Regulator: GFI1B (growth factor independent 1B transcriptional repressor)
Organism: Homo sapiens
Source: CollecTRI2
Regulator class: DNA-binding transcription factor
Content: signed links from curated resources and from text mining of abstracts (ExTRI2); counts in brackets are statements of an increase or a decrease

Activated targets (14):
- SOX6 (SRY-box transcription factor 6): ExTRI2; PMID 24800817
- KAT8 (lysine acetyltransferase 8): ExTRI2; PMID 32671208
- TLN1 (talin 1): ExTRI2 (2 up, 0 down); PMID 27768697
- FERMT3 (FERM domain containing kindlin 3): ExTRI2; PMID 27768697
- VCAM1 (vascular cell adhesion molecule 1): ExTRI2; PMID 20826720
- GYPA (glycophorin A (MNS blood group)): ExTRI2; PMID 15507521
- CISH (cytokine inducible SH2 containing protein): ExTRI2; PMID 11696536
- DMXL1 (Dmx like 1): ExTRI2; PMID 18224412
- CXCR4 (C-X-C motif chemokine receptor 4): ExTRI2; PMID 20826720
- GATA1 (GATA binding protein 1): ExTRI2; PMID 24800817
- ZNF292 (zinc finger protein 292): ExTRI2; PMID 18224412
- ZDHHC17 (zDHHC palmitoyltransferase 17): ExTRI2; PMID 18224412
- BCL11A (BCL11 transcription factor A): ExTRI2; PMID 24800817
- PRDM16 (PR/SET domain 16): ExTRI2; PMID 27151440

Repressed targets (23):
- BCL2L1 (BCL2 like 1): ExTRI2 (0 up, 4 down); PMID 17420275, 28250084
- CD34 (CD34 molecule): ExTRI2 (1 up, 1 down); PMID 28880435, 28096094
- CDKN1A (cyclin dependent kinase inhibitor 1A): ExTRI2, NTNU Curated (0 up, 2 down); PMID 9566867, 18224412
- ELF4 (E74 like ETS transcription factor 4): ExTRI2; PMID 22158964
- EPOR (erythropoietin receptor): ExTRI2; PMID 24711581
- ERG (ETS transcription factor ERG): ExTRI2 (1 up, 1 down); PMID 29765516
- FOXO1 (forkhead box O1): ExTRI2; PMID 22201127
- GATA3 (GATA binding protein 3): ExTRI2, GEREDB, NTNU Curated (0 up, 3 down); PMID 17272506
- GFI1 (growth factor independent 1 transcriptional repressor): ExTRI2 (0 up, 4 down); PMID 15131254, 15718298
- HBE1 (hemoglobin subunit epsilon 1): ExTRI2; PMID 24800817
- HBZ (hemoglobin subunit zeta): ExTRI2; PMID 24800817
- IL7R (interleukin 7 receptor): ExTRI2; PMID 12594258
- KLF1 (KLF transcription factor 1): ExTRI2; PMID 24711581
- MEF2C (myocyte enhancer factor 2C): ExTRI2, TRRUST, SIGNOR, Pavlidis2021, DoRothEA_A (3 up, 2 down); PMID 21261500
- MEIS1 (Meis homeobox 1): ExTRI2, NTNU Curated (1 up, 3 down); PMID 23308270
- MYC (MYC proto-oncogene, bHLH transcription factor): ExTRI2, HTRI; PMID 19522008, 23788109, 18224412
- PGM5 (phosphoglucomutase 5): ExTRI2; PMID 34463962
- RAG1 (recombination activating 1): ExTRI2; PMID 22201127
- RAG2 (recombination activating 2): ExTRI2; PMID 22201127
- RGS18 (regulator of G protein signaling 18): ExTRI2 (0 up, 2 down); PMID 26567214
- SOCS1 (suppressor of cytokine signaling 1): ExTRI2 (0 up, 5 down); PMID 11696536
- SOCS3 (suppressor of cytokine signaling 3): ExTRI2 (0 up, 4 down); PMID 11696536
- TPSAB1 (tryptase alpha/beta 1): ExTRI2; PMID 24389484

Targets with no sign in the literature, given a positive sign by the database's default rules (10):
- MYCBP (MYC binding protein): ExTRI2; PMID 18224412
- SPI1 (Spi-1 proto-oncogene): ExTRI2; PMID 26851695
- C1QBP (complement C1q binding protein): ExTRI2; PMID 33472357
- GFI1B (growth factor independent 1B transcriptional repressor): HTRI, NTNU Curated; PMID 19522008, 16177182
- LAMC1 (laminin subunit gamma 1): ExTRI2; PMID 35031421
- ABCB1 (ATP binding cassette subfamily B member 1): ExTRI2; PMID 23788109
- TGFBR3 (transforming growth factor beta receptor 3): ExTRI2, NTNU Curated; PMID 20124515
- KDM1A (lysine demethylase 1A): ExTRI2; PMID 30988160
- DTX1 (deltex E3 ubiquitin ligase 1): ExTRI2; PMID 19564409
- ABCC1 (ATP binding cassette subfamily C member 1 (ABCC1 blood group)): ExTRI2; PMID 23788109
